Pentose phosphate pathway in Chlamydia abortus (strain DSM 27085 / S26/3) (Chlamydophila abortus)

Class: Carbohydrate degradation

Sub-pathway: D-ribose 5-phosphate from D-ribulose 5-phosphate (non-oxidative stage)
Step 1 of 1: Ribose-5-phosphate isomerase A, gene rpiA (CAB606), UniProt Q5L5N7, EC 5.3.1.6
  aldehydo-D-ribose 5-phosphate = D-ribulose 5-phosphate [RHEA:14657]
  Evidence for the pathway: by sequence model

Sub-pathway: D-glyceraldehyde 3-phosphate and beta-D-fructose 6-phosphate from D-ribose 5-phosphate and D-xylulose 5-phosphate (non-oxidative stage)
Step 2 of 3: Transaldolase, gene tal (CAB659), UniProt Q5L5I5, EC 2.2.1.2
  D-sedoheptulose 7-phosphate + D-glyceraldehyde 3-phosphate = D-erythrose 4-phosphate + beta-D-fructose 6-phosphate [RHEA:17053]
  Location: Cytoplasm
  Function: Transaldolase involved in the non-oxidative phase in the pentose phosphate pathway. Catalyzes the reversible conversion of sedoheptulose-7-phosphate and D-glyceraldehyde 3-phosphate into erythrose-4-phosphate and beta-D-fructose 6-phosphate. Transaldolase is important for the balance of metabolites in the pentose-phosphate pathway.
  Evidence for the pathway: by sequence model
